Equation: marinolate C + ATP + CoA = marinoloyl-CoA C + AMP + diphosphate
Left side:
- marinolate C: CHEBI:142975; formula C25H41O8, charge -1; SMILES C/C(=C\C(=O)OCCCCCCCC(=O)[O-])C[C@@H]1OC[C@H](C/C=C/[C@@H](C)[C@H](C)O)[C@@H](O)[C@H]1O
- ATP [ATP(4−)]: CHEBI:30616; formula C10H12N5O13P3, charge -4; SMILES Nc1ncnc2c1ncn2[C@@H]1O[C@H](COP(=O)([O-])OP(=O)([O-])OP(=O)([O-])[O-])[C@@H](O)[C@H]1O
- CoA [coenzyme A(4−)]: CHEBI:57287; formula C21H32N7O16P3S, charge -4; SMILES CC(C)(COP(=O)([O-])OP(=O)([O-])OC[C@H]1O[C@@H](n2cnc3c(N)ncnc32)[C@H](O)[C@@H]1OP(=O)([O-])[O-])[C@@H](O)C(=O)NCCC(=O)NCCS
Right side:
- marinoloyl-CoA C [marinoloyl-CoA C(4−)]: CHEBI:142976; formula C46H72N7O23P3S, charge -4; SMILES C/C(=C\C(=O)OCCCCCCCC(=O)SCCNC(=O)CCNC(=O)[C@H](O)C(C)(C)COP(=O)([O-])OP(=O)([O-])OC[C@H]1O[C@@H](n2cnc3c(N)ncnc32)[C@H](O)[C@@H]1OP(=O)([O-])[O-])C[C@@H]1OC[C@H](C/C=C/[C@@H](C)[C@H](C)O)[C@@H](O)[C@H]1O
- AMP [adenosine 5'-monophosphate(2−)]: CHEBI:456215; formula C10H12N5O7P, charge -2; SMILES Nc1ncnc2c1ncn2[C@@H]1O[C@H](COP(=O)([O-])[O-])[C@@H](O)[C@H]1O
- diphosphate [diphosphate(3−)]: CHEBI:33019; formula HO7P2, charge -3; SMILES O=P([O-])([O-])OP(=O)([O-])O
Reaction SMILES (left to right): C/C(=C\C(=O)OCCCCCCCC(=O)[O-])C[C@@H]1OC[C@H](C/C=C/[C@@H](C)[C@H](C)O)[C@@H](O)[C@H]1O.NC1=NC=NC2=C1N=CN2[C@@H]1O[C@H](COP(=O)([O-])OP(=O)([O-])OP(=O)([O-])[O-])[C@@H](O)[C@H]1O.CC(C)(COP(=O)([O-])OP(=O)([O-])OC[C@H]1O[C@@H](N2C=NC3=C2N=CN=C3N)[C@H](O)[C@@H]1OP(=O)([O-])[O-])[C@@H](O)C(=O)NCCC(=O)NCCS>>C/C(=C\C(=O)OCCCCCCCC(=O)SCCNC(=O)CCNC(=O)[C@H](O)C(C)(C)COP(=O)([O-])OP(=O)([O-])OC[C@H]1O[C@@H](N2C=NC3=C2N=CN=C3N)[C@H](O)[C@@H]1OP(=O)([O-])[O-])C[C@@H]1OC[C@H](C/C=C/[C@@H](C)[C@H](C)O)[C@@H](O)[C@H]1O.NC1=NC=NC2=C1N=CN2[C@@H]1O[C@H](COP(=O)([O-])[O-])[C@@H](O)[C@H]1O.O=P([O-])([O-])OP(=O)([O-])O
Status: approved, chemically balanced.

Enzymes curated in Swiss-Prot (1 proteins, 1 organisms):
- Pseudoalteromonas sp. (strain SANK 73390): tmlU (F8J3D9; physiological direction left-to-right; curator inference; PMID:25726835)

Literature: PMID:25726835

Enzyme classification: EC 6.2.1.60, marinolic acid--CoA ligase
Cross-references: MetaCyc RXN-17562
Rhea entry RHEA:59148.
